A mathematical model (Homo sapiens)

918. O2 + Pyridoxamine __> Pyridoxal + H2O2 + NH3 : O2 [cyto] + Pyridoxamine [cyto] => Pyridoxal [cyto] + H2O2 [cyto] + NH3 [cyto]
919. ATP + Deoxyuridine __> ADP + dUMP : ATP [cyto] + Deoxyuridine [cyto] => ADP [cyto] + dUMP [cyto]
920. PG203_182 __> DG203_182 + sn_Glycerol_3P : PG203_182 [mito] => DG203_182 [mito] + sn_Glycerol_3P [mito]
921. Thioredoxin + ATP __> dATP + Oxidized thioredoxin : Thioredoxin [cyto] + ATP [cyto] => dATP [cyto] + Oxidized thioredoxin [cyto]
922. Thioredoxin + ATP __> dATP + Oxidized thioredoxin : Thioredoxin [mito] + ATP [mito] => dATP [mito] + Oxidized thioredoxin [mito]
923. IMP __> Inosine : IMP [cyto] => Inosine [cyto]
924. PE_pool __> PE204_224 : PE_pool [lyso] => PE204_224 [lyso]
925. TAG182_204_224@cyto __> TAG182_204_224@golgi : TAG182_204_224 [cyto] => TAG182_204_224 [micro]
926. TAG182_204_224@lyso __> TAG182_204_224@endo : TAG182_204_224 [lyso] => TAG182_204_224 [micro]
927. Lignocerate@ext + atp@cyto __> Lignocerate@cyto + adp@cyto : Lignocerate [ext] + ATP [cyto] => Lignocerate [cyto] + ADP [cyto]
928. Cholesterol_ester_epa __> Cholesterol_ester_pool : Cholesterol_ester_epa [lyso] => Cholesterol_ester_pool [lyso]
929. Cholesterol_ester_epa __> Cholesterol_ester_pool : Cholesterol_ester_epa [cyto] => Cholesterol_ester_pool [cyto]
930. cAMP __> AMP : cAMP [cyto] => AMP [cyto]
931. cAMP __> AMP : cAMP [micro] => AMP [micro]
932. GSH + Formaldehyde __> Hydroxymethylglutathione : GSH [cyto] + Formaldehyde [cyto] => Hydroxymethylglutathione [cyto]
933. Urocanate __> 4_Imidazolone_5_propanoate : Urocanate [cyto] => 4_Imidazolone_5_propanoate [cyto]
934. _R__3_Hydroxypalmitoyl_ACP <=> _2E__Hexadecenoyl_ACP : _R__3_Hydroxypalmitoyl_ACP [cyto] <=> _2E__Hexadecenoyl_ACP [cyto]
935. Isopentenyl_PP + Geranyl_PP __> Farnesyl_PP : Isopentenyl_PP [cyto] + Geranyl_PP [cyto] => Farnesyl_PP [cyto]
936. Isopentenyl_PP + Geranyl_PP __> Farnesyl_PP : Isopentenyl_PP [peroxy] + Geranyl_PP [peroxy] => Farnesyl_PP [peroxy]
937. PGP204_182 __> PG203_182 : PGP204_182 [mito] => PG203_182 [mito]
938. Acetyl_ACP + Malonyl_ACP __> ACP + Acetoacetyl_ACP : Acetyl_ACP [cyto] + Malonyl_ACP [cyto] => ACP [cyto] + Acetoacetyl_ACP [cyto]
939. ATP + dADP <=> ADP + dATP : ATP [cyto] + dADP [cyto] <=> ADP [cyto] + dATP [cyto]
940. Docosahexaenoic_acid + ATP + CoA __> Docosahexaenoyl_CoA + AMP : Docosahexaenoic_acid [cyto] + ATP [cyto] + CoA [cyto] => Docosahexaenoyl_CoA [cyto] + AMP [cyto]
941. Docosahexaenoic_acid + ATP + CoA __> Docosahexaenoyl_CoA + AMP : Docosahexaenoic_acid [mito] + ATP [mito] + CoA [mito] => Docosahexaenoyl_CoA [mito] + AMP [mito]
942. TAG182_203_203@cyto __> TAG182_203_203@golgi : TAG182_203_203 [cyto] => TAG182_203_203 [micro]
943. TAG182_203_203@lyso __> TAG182_203_203@endo : TAG182_203_203 [lyso] => TAG182_203_203 [micro]
944. Triacylglycerol_pool __> TAG160_161_204 : Triacylglycerol_pool [lyso] => TAG160_161_204 [lyso]
945. Dimethylglycine __> Sarcosine + Formaldehyde : Dimethylglycine [mito] => Sarcosine [mito] + Formaldehyde [mito]
946. ATP + Pyridoxine <=> ADP + Pyridoxine_P : ATP [cyto] + Pyridoxine [cyto] <=> ADP [cyto] + Pyridoxine_P [cyto]
947. AKG + O2 + 4_Trimethylammoniobutanoate __> L_Carnitine + Succinate : AKG [mito] + O2 [mito] + 4_Trimethylammoniobutanoate [mito] => L_Carnitine [mito] + Succinate [mito]
948. Hydroxymethylglutathione + NAD+ <=> NADH + Formylglutathione : Hydroxymethylglutathione [cyto] + NAD+ [cyto] <=> NADH [cyto] + Formylglutathione [cyto]
949. PE203_204@cyto <=> PE203_204@micro : PE203_204 [cyto] <=> PE203_204 [micro]
950. PE203_204@lyso <=> PE203_204@micro : PE203_204 [lyso] <=> PE203_204 [micro]
951. O2@mito <=> O2@cyto : O2 [mito] <=> O2 [cyto]
952. O2@ext <=> O2@cyto : O2 [ext] <=> O2 [cyto]
953. O2@peroxy <=> O2@cyto : O2 [peroxy] <=> O2 [cyto]
954. O2@golgi <=> O2@cyto : O2 [micro] <=> O2 [cyto]
955. 2_Lysolecithin_pool __> LPC00_181 : 2_Lysolecithin_pool [lyso] => LPC00_181 [lyso]
956. UTP + Glucose_1P __> UDP_glucose : UTP [cyto] + Glucose_1P [cyto] => UDP_glucose [cyto]
957. dGTP@cyto + ATP@mito __> dGTP@mito + ATP@cyto : dGTP [cyto] + ATP [mito] => dGTP [mito] + ATP [cyto]
958. Glyoxylate + NADPH __> Glycolate + NADP+ : Glyoxylate [cyto] + NADPH [cyto] => Glycolate [cyto] + NADP+ [cyto]
959. Glyoxylate + NADPH __> Glycolate + NADP+ : Glyoxylate [mito] + NADPH [mito] => Glycolate [mito] + NADP+ [mito]
960. Docosatetraenoyl_CoA + 1MG204_3P __> DG204_224_P + CoA : Docosatetraenoyl_CoA [mito] + 1MG204_3P [mito] => DG204_224_P [mito] + CoA [mito]
961. Docosatetraenoyl_CoA + 1MG204_3P __> DG204_224_P + CoA : Docosatetraenoyl_CoA [cyto] + 1MG204_3P [cyto] => DG204_224_P [cyto] + CoA [cyto]
962. CTP + DG182_204_P __> CDP_DG182_204 : CTP [cyto] + DG182_204_P [cyto] => CDP_DG182_204 [cyto]
963. CTP + DG182_204_P __> CDP_DG182_204 : CTP [mito] + DG182_204_P [mito] => CDP_DG182_204 [mito]
964. PI225_226@cyto __> PI225_226@lyso : PI225_226 [cyto] => PI225_226 [lyso]
965. PI225_226@lyso __> PI225_226@micro : PI225_226 [lyso] => PI225_226 [micro]
966. PI225_226@micro __> PI225_226@mito : PI225_226 [micro] => PI225_226 [mito]
967. PI225_226@cyto __> PI225_226@micro : PI225_226 [cyto] => PI225_226 [micro]
968. Proline@cyto __> Proline@mito : Proline [cyto] => Proline [mito]
969. Proline@ext __> Proline@cyto : Proline [ext] => Proline [cyto]
970. Thymine@cyto <=> Thymine@mito : Thymine [cyto] <=> Thymine [mito]
971. Thymine@ext <=> Thymine@cyto : Thymine [ext] <=> Thymine [cyto]
972. dUMP + 5,10_Methylene_THF __> Dihydrofolate + dTMP : dUMP [cyto] + 5,10_Methylene_THF [cyto] => Dihydrofolate [cyto] + dTMP [cyto]
973. Palmitoyl_CoA@cyto + ATP@cyto __> Palmitoyl_CoA@peroxy + ADP@cyto : Palmitoyl_CoA [cyto] + ATP [cyto] => Palmitoyl_CoA [peroxy] + ADP [cyto]
974. Docosapentaenoyl_CoA@cyto __> Docosapentaenoyl_CoA@mito : Docosapentaenoyl_CoA [cyto] => Docosapentaenoyl_CoA [mito]
975. Triacylglycerol_pool __> TAG180_181_203 : Triacylglycerol_pool [lyso] => TAG180_181_203 [lyso]
976. 2 GSH + Cystine <=> GSSG + 2 Cysteine : 2 GSH [cyto] + Cystine [cyto] <=> GSSG [cyto] + 2 Cysteine [cyto]
977. 4alpha_Methylzymosterol <=> Zymosterol : 4alpha_Methylzymosterol [micro] <=> Zymosterol [micro]
978. Succinate semialdehyde + NADP+ __> Succinate + NADPH : Succinate semialdehyde [mito] + NADP+ [mito] => Succinate [mito] + NADPH [mito]
979. Sphinganine@cyto <=> Sphinganine@endo : Sphinganine [cyto] <=> Sphinganine [micro]
980. 4_Methyl_2_oxopentanoate + CoA + NAD+ __> Isovaleryl_CoA + NADH : 4_Methyl_2_oxopentanoate [mito] + CoA [mito] + NAD+ [mito] => Isovaleryl_CoA [mito] + NADH [mito]
981. Ribose_5P <=> Ribulose_5P : Ribose_5P [cyto] <=> Ribulose_5P [cyto]
982. 14_Demethyllanosterol + 3 NADPH + 3 O2 __> 4alpha_Methylzymosterol_4_carboxylate + 3 NADP+ : 14_Demethyllanosterol [peroxy] + 3 NADPH [peroxy] + 3 O2 [peroxy] => 4alpha_Methylzymosterol_4_carboxylate [peroxy] + 3 NADP+ [peroxy]
983. 14_Demethyllanosterol + 3 NADPH + 3 O2 __> 4alpha_Methylzymosterol_4_carboxylate + 3 NADP+ : 14_Demethyllanosterol [micro] + 3 NADPH [micro] + 3 O2 [micro] => 4alpha_Methylzymosterol_4_carboxylate [micro] + 3 NADP+ [micro]
984. DG182_204 + CDP_ethanolamine __> PE182_204 + CMP : DG182_204 [cyto] + CDP_ethanolamine [cyto] => PE182_204 [cyto] + CMP [cyto]
985. PC182_203@endo __> PC182_203@mito : PC182_203 [micro] => PC182_203 [mito]
986. PC182_203@lyso __> PC182_203@endo : PC182_203 [lyso] => PC182_203 [micro]
987. PC182_203@cyto __> PC182_203@endo : PC182_203 [cyto] => PC182_203 [micro]
988. Docosahexaenoyl_CoA + DG182_203 __> TAG182_203_226 + CoA : Docosahexaenoyl_CoA [cyto] + DG182_203 [cyto] => TAG182_203_226 [cyto] + CoA [cyto]
989. 4_Imidazolone_5_propanoate __> N_Formimino_L_glutamate : 4_Imidazolone_5_propanoate [cyto] => N_Formimino_L_glutamate [cyto]
990. 170 Alanine + 14 Cysteine + 106 Aspartate + 253 Glutamate + 58 Phenylalanine + 72 Glycine + 34 Histidine + 87 Isoleucine + 202 Lysine + 214 Leucine + 52 Methionine + 92 Asparagine + 32 Proline + 124 Glutamine + 113 Arginine + 96 Serine + 85 Threonine + 83 Valine + 10 Tryptophan + 38 Tyrosine __> Myosin7 : 170 Alanine [cyto] + 14 Cysteine [cyto] + 106 Aspartate [cyto] + 253 Glutamate [cyto] + 58 Phenylalanine [cyto] + 72 Glycine [cyto] + 34 Histidine [cyto] + 87 Isoleucine [cyto] + 202 Lysine [cyto] + 214 Leucine [cyto] + 52 Methionine [cyto] + 92 Asparagine [cyto] + 32 Proline [cyto] + 124 Glutamine [cyto] + 113 Arginine [cyto] + 96 Serine [cyto] + 85 Threonine [cyto] + 83 Valine [cyto] + 10 Tryptophan [cyto] + 38 Tyrosine [cyto] => Myosin7 [cyto]
991. 2 Cysteine + NADP+ <=> NADPH + Cystine : 2 Cysteine [cyto] + NADP+ [cyto] <=> NADPH [cyto] + Cystine [cyto]
992. 2 Cysteine + NADP+ <=> NADPH + Cystine : 2 Cysteine [mito] + NADP+ [mito] <=> NADPH [mito] + Cystine [mito]
993. Cholesterol_ester_epa __> Cholesterol + Eicosapentaenoic_acid : Cholesterol_ester_epa [lyso] => Cholesterol [lyso] + Eicosapentaenoic_acid [lyso]
994. _2E__Hexadecenoyl_ACP + NADPH __> Hexadecanoyl_ACP + NADP+ : _2E__Hexadecenoyl_ACP [cyto] + NADPH [cyto] => Hexadecanoyl_ACP [cyto] + NADP+ [cyto]
995. 3 UDP_glucose + Glycogenin_G8 __> Glycogenin_G11 + 3 UDP : 3 UDP_glucose [cyto] + Glycogenin_G8 [cyto] => Glycogenin_G11 [cyto] + 3 UDP [cyto]
996. _2E__Hexadecenoyl_CoA + Cholesterol __> CoA + Cholesterol_ester_palmn : _2E__Hexadecenoyl_CoA [cyto] + Cholesterol [cyto] => CoA [cyto] + Cholesterol_ester_palmn [cyto]
997. UDP __> UMP : UDP [micro] => UMP [micro]
998. Oleate@lyso __> Oleate@cyto : Oleate [lyso] => Oleate [cyto]
999. Oleate@lyso __> Oleate@endo : Oleate [lyso] => Oleate [micro]
1000. Glucose_6P@cyto __> Glucose_6P@peroxy : Glucose_6P [cyto] => Glucose_6P [peroxy]
1001. Glucose_6P@cyto <=> Glucose_6P@micro : Glucose_6P [cyto] <=> Glucose_6P [micro]
1002. ATP + Nicotinate ribonucleotide __> Deamido_NAD : ATP [cyto] + Nicotinate ribonucleotide [cyto] => Deamido_NAD [cyto]
1003. 5_Methyl_THF + Homocysteine __> THF + Methionine : 5_Methyl_THF [cyto] + Homocysteine [cyto] => THF [cyto] + Methionine [cyto]
1004. TAG182_203_205@lyso __> TAG182_203_205@endo : TAG182_203_205 [lyso] => TAG182_203_205 [micro]
1005. TAG182_203_205@cyto __> TAG182_203_205@golgi : TAG182_203_205 [cyto] => TAG182_203_205 [micro]
1006. _4,7,10,13,16__docosapentaenoic_acid@ext + atp@cyto __> _4,7,10,13,16__docosapentaenoic_acid@cyto + adp@cyto : _4,7,10,13,16__docosapentaenoic_acid [ext] + ATP [cyto] => _4,7,10,13,16__docosapentaenoic_acid [cyto] + ADP [cyto]
1007. Oleoyl_CoA + DG160_161 __> TAG160_161_181 + CoA : Oleoyl_CoA [cyto] + DG160_161 [cyto] => TAG160_161_181 [cyto] + CoA [cyto]
1008. CTP + DG181_181_P __> CDP_DG181_181 : CTP [mito] + DG181_181_P [mito] => CDP_DG181_181 [mito]
1009. CTP + DG181_181_P __> CDP_DG181_181 : CTP [cyto] + DG181_181_P [cyto] => CDP_DG181_181 [cyto]
1010. Tyrosine@cyto <=> Tyrosine@mito : Tyrosine [cyto] <=> Tyrosine [mito]
1011. Tyrosine@ext <=> Tyrosine@cyto : Tyrosine [ext] <=> Tyrosine [cyto]
1012. NAD+ + sn_Glycerol_3P <=> DHAP + NADH : NAD+ [cyto] + sn_Glycerol_3P [cyto] <=> DHAP [cyto] + NADH [cyto]
1013. ATP + Uridine <=> ADP + UMP : ATP [cyto] + Uridine [cyto] <=> ADP [cyto] + UMP [cyto]
1014. Triacylglycerol_pool __> TAG160_161_161 : Triacylglycerol_pool [lyso] => TAG160_161_161 [lyso]
1015. CDP_DG180_181@lyso __> CDP_DG180_181@cyto : CDP_DG180_181 [lyso] => CDP_DG180_181 [cyto]
1016. Cholesterol@endo __> Cholesterol@cyto : Cholesterol [micro] => Cholesterol [cyto]
1017. Cholesterol@lyso __> Cholesterol@endo : Cholesterol [lyso] => Cholesterol [micro]
1018. Cholesterol@ext __> Cholesterol@cyto : Cholesterol [ext] => Cholesterol [cyto]
1019. N_Methylhistamine + O2 __> Methylimidazole acetaldehyde + H2O2 + NH3 : N_Methylhistamine [cyto] + O2 [cyto] => Methylimidazole acetaldehyde [cyto] + H2O2 [cyto] + NH3 [cyto]
1020. PE_pool __> PE160_161 : PE_pool [lyso] => PE160_161 [lyso]
1021. CoA + NAD+ + 3_Oxopropanoate __> Acetyl_CoA + NADH : CoA [mito] + NAD+ [mito] + 3_Oxopropanoate [mito] => Acetyl_CoA [mito] + NADH [mito]
1022. Eicosapentaenoyl_CoA + DG160_161 __> TAG160_161_205 + CoA : Eicosapentaenoyl_CoA [cyto] + DG160_161 [cyto] => TAG160_161_205 [cyto] + CoA [cyto]
1023. GlcCerd181_160@cyto <=> GlcCerd181_160@lyso : GlcCerd181_160 [cyto] <=> GlcCerd181_160 [lyso]
1024. GlcCerd181_160@cyto <=> GlcCerd181_160@micro : GlcCerd181_160 [cyto] <=> GlcCerd181_160 [micro]
1025. Triacylglycerol_pool __> TAG180_181_205 : Triacylglycerol_pool [lyso] => TAG180_181_205 [lyso]
1026. _2E__Octenoyl_ACP + NADPH __> Octanoyl_ACP + NADP+ : _2E__Octenoyl_ACP [cyto] + NADPH [cyto] => Octanoyl_ACP [cyto] + NADP+ [cyto]
1027. Cholesterol_ester_ol __> Cholesterol_ester_pool : Cholesterol_ester_ol [lyso] => Cholesterol_ester_pool [lyso]
1028. Cholesterol_ester_ol __> Cholesterol_ester_pool : Cholesterol_ester_ol [cyto] => Cholesterol_ester_pool [cyto]
1029. 3_Methyl_2_oxobutyrate + CoA + NAD+ __> Isobutyryl_CoA + NADH : 3_Methyl_2_oxobutyrate [mito] + CoA [mito] + NAD+ [mito] => Isobutyryl_CoA [mito] + NADH [mito]
1030. CDP_DG204_222@lyso __> CDP_DG204_222@cyto : CDP_DG204_222 [lyso] => CDP_DG204_222 [cyto]
1031. 2 CoA + Docosapentaenoyl_CoA + 2 NAD+ __> 2 Acetyl_CoA + gamma_Linolenoyl_CoA + 2 NADH : 2 CoA [peroxy] + Docosapentaenoyl_CoA [peroxy] + 2 NAD+ [peroxy] => 2 Acetyl_CoA [peroxy] + gamma_Linolenoyl_CoA [peroxy] + 2 NADH [peroxy]
1032. 2 CoA + Docosapentaenoyl_CoA + 2 NAD+ __> 2 Acetyl_CoA + gamma_Linolenoyl_CoA + 2 NADH : 2 CoA [mito] + Docosapentaenoyl_CoA [mito] + 2 NAD+ [mito] => 2 Acetyl_CoA [mito] + gamma_Linolenoyl_CoA [mito] + 2 NADH [mito]
1033. Docosapentaenoyl_CoA + DG203_204 __> TAG203_204_225 + CoA : Docosapentaenoyl_CoA [cyto] + DG203_204 [cyto] => TAG203_204_225 [cyto] + CoA [cyto]
1034. TAG182_203_205 __> _4,7,10,13,16__docosapentaenoic_acid + DG182_203 : TAG182_203_205 [cyto] => _4,7,10,13,16__docosapentaenoic_acid [cyto] + DG182_203 [cyto]
1035. dTMP@cyto <=> dTMP@mito : dTMP [cyto] <=> dTMP [mito]
1036. Eicosapentaenoyl_CoA + DG182_203 __> TAG182_203_205 + CoA : Eicosapentaenoyl_CoA [cyto] + DG182_203 [cyto] => TAG182_203_205 [cyto] + CoA [cyto]
1037. Thioredoxin + UDP __> dUDP + Oxidized thioredoxin : Thioredoxin [cyto] + UDP [cyto] => dUDP [cyto] + Oxidized thioredoxin [cyto]
1038. Thioredoxin + UDP __> dUDP + Oxidized thioredoxin : Thioredoxin [mito] + UDP [mito] => dUDP [mito] + Oxidized thioredoxin [mito]
1039. Citrate <=> cis_Aconitate : Citrate [mito] <=> cis_Aconitate [mito]
1040. Farnesyl_PP + Isopentenyl_PP <=> Geranylgeranyl_PP : Farnesyl_PP [cyto] + Isopentenyl_PP [cyto] <=> Geranylgeranyl_PP [cyto]
1041. Farnesyl_PP + Isopentenyl_PP <=> Geranylgeranyl_PP : Farnesyl_PP [peroxy] + Isopentenyl_PP [peroxy] <=> Geranylgeranyl_PP [peroxy]
1042. CDP_DG182_182 + sn_Glycerol_3P __> PGP182_182 + CMP : CDP_DG182_182 [mito] + sn_Glycerol_3P [mito] => PGP182_182 [mito] + CMP [mito]
1043. decanoic_acid + ATP + CoA __> Decanoyl_CoA + AMP : decanoic_acid [cyto] + ATP [cyto] + CoA [cyto] => Decanoyl_CoA [cyto] + AMP [cyto]
1044. ATP + dCMP <=> ADP + dCDP : ATP [cyto] + dCMP [cyto] <=> ADP [cyto] + dCDP [cyto]
1045. PS160_161@endo <=> PS160_161@mito : PS160_161 [micro] <=> PS160_161 [mito]
1046. PS160_161@cyto <=> PS160_161@endo : PS160_161 [cyto] <=> PS160_161 [micro]
1047. PS160_161@lyso <=> PS160_161@endo : PS160_161 [lyso] <=> PS160_161 [micro]
1048. N_Ribosylnicotinamide <=> Nicotinamide + Ribose_1P : N_Ribosylnicotinamide [cyto] <=> Nicotinamide [cyto] + Ribose_1P [cyto]
1049. Docosatetraenoyl_CoA + CoA + FAD + NAD+ __> Acetyl_CoA + Arachidonyl_CoA + FADH2 + NADH : Docosatetraenoyl_CoA [mito] + CoA [mito] + FAD [mito] + NAD+ [mito] => Acetyl_CoA [mito] + Arachidonyl_CoA [mito] + FADH2 [mito] + NADH [mito]
1050. Docosatetraenoyl_CoA + CoA + FAD + NAD+ __> Acetyl_CoA + Arachidonyl_CoA + FADH2 + NADH : Docosatetraenoyl_CoA [peroxy] + CoA [peroxy] + FAD [peroxy] + NAD+ [peroxy] => Acetyl_CoA [peroxy] + Arachidonyl_CoA [peroxy] + FADH2 [peroxy] + NADH [peroxy]
1051. ATP + Propanoate __> Propinol adenylate : ATP [cyto] + Propanoate [cyto] => Propinol adenylate [cyto]
1052. ATP + Propanoate __> Propinol adenylate : ATP [mito] + Propanoate [mito] => Propinol adenylate [mito]
1053. Triacylglycerol_pool __> TAG203_204_224 : Triacylglycerol_pool [lyso] => TAG203_204_224 [lyso]
1054. Docosatetraenoyl_CoA + DG160_161 __> TAG160_161_224 + CoA : Docosatetraenoyl_CoA [cyto] + DG160_161 [cyto] => TAG160_161_224 [cyto] + CoA [cyto]
1055. PC203_204@endo __> PC203_204@mito : PC203_204 [micro] => PC203_204 [mito]
1056. PC203_204@lyso __> PC203_204@endo : PC203_204 [lyso] => PC203_204 [micro]
1057. PC203_204@cyto __> PC203_204@endo : PC203_204 [cyto] => PC203_204 [micro]
1058. 3PG@mito <=> 3PG@cyto : 3PG [mito] <=> 3PG [cyto]
1059. 3PG@cyto <=> 3PG@micro : 3PG [cyto] <=> 3PG [micro]
1060. Carbamoyl_P + Ornithine <=> Citrulline : Carbamoyl_P [mito] + Ornithine [mito] <=> Citrulline [mito]
1061. O2 + Pyridoxine_P __> H2O2 + Pyridoxal_P : O2 [cyto] + Pyridoxine_P [cyto] => H2O2 [cyto] + Pyridoxal_P [cyto]
1062. Folate@ext <=> Folate@cyto : Folate [ext] <=> Folate [cyto]
1063. CDP_choline + DG182_204 __> PC182_204 + CMP : CDP_choline [cyto] + DG182_204 [cyto] => PC182_204 [cyto] + CMP [cyto]
1064. ATP + Cerd181_160 __> ADP + Cerd181_160_1P : ATP [cyto] + Cerd181_160 [cyto] => ADP [cyto] + Cerd181_160_1P [cyto]
1065. Cytidine <=> Cytosine + Ribose_1P : Cytidine [cyto] <=> Cytosine [cyto] + Ribose_1P [cyto]
1066. DG203_204_P __> DG203_204 : DG203_204_P [cyto] => DG203_204 [cyto]
1067. Creatine@cyto <=> Creatine@ext : Creatine [cyto] <=> Creatine [ext]
1068. Creatine@cyto __> Creatine@mito : Creatine [cyto] => Creatine [mito]
1069. Citrate@cyto + Malate@mito <=> Citrate@mito + Malate@cyto : Citrate [cyto] + Malate [mito] <=> Citrate [mito] + Malate [cyto]
1070. GTP + Succinate + CoA __> GDP + Succinyl_CoA : GTP [mito] + Succinate [mito] + CoA [mito] => GDP [mito] + Succinyl_CoA [mito]
1071. Ornithine __> Putrescine : Ornithine [cyto] => Putrescine [cyto]
1072. PS225_226@lyso <=> PS225_226@endo : PS225_226 [lyso] <=> PS225_226 [micro]
1073. PS225_226@endo <=> PS225_226@mito : PS225_226 [micro] <=> PS225_226 [mito]
1074. PS225_226@cyto <=> PS225_226@endo : PS225_226 [cyto] <=> PS225_226 [micro]
1075. ATP + Ribulose __> ADP + Ribulose_5P : ATP [cyto] + Ribulose [cyto] => ADP [cyto] + Ribulose_5P [cyto]
1076. CoA + Docosapentaenoyl_CoA + NAD+ + O2 __> Acetyl_CoA + NADH + Eicosapentaenoyl_CoA : CoA [peroxy] + Docosapentaenoyl_CoA [peroxy] + NAD+ [peroxy] + O2 [peroxy] => Acetyl_CoA [peroxy] + NADH [peroxy] + Eicosapentaenoyl_CoA [peroxy]
1077. CoA + Docosapentaenoyl_CoA + NAD+ + O2 __> Acetyl_CoA + NADH + Eicosapentaenoyl_CoA : CoA [mito] + Docosapentaenoyl_CoA [mito] + NAD+ [mito] + O2 [mito] => Acetyl_CoA [mito] + NADH [mito] + Eicosapentaenoyl_CoA [mito]
1078. PG204_182 + CDP_DG182_182 __> CMP + CL204_182_182_182 : PG204_182 [mito] + CDP_DG182_182 [mito] => CMP [mito] + CL204_182_182_182 [mito]
1079. Glyceraldehyde + NAD+ __> Glycerate + NADH : Glyceraldehyde [mito] + NAD+ [mito] => Glycerate [mito] + NADH [mito]
1080. Glyceraldehyde + NAD+ __> Glycerate + NADH : Glyceraldehyde [cyto] + NAD+ [cyto] => Glycerate [cyto] + NADH [cyto]
1081. ATP + CoA + Butyrate __> AMP + Butyryl_CoA : ATP [cyto] + CoA [cyto] + Butyrate [cyto] => AMP [cyto] + Butyryl_CoA [cyto]
1082. ATP + CoA + Butyrate __> AMP + Butyryl_CoA : ATP [mito] + CoA [mito] + Butyrate [mito] => AMP [mito] + Butyryl_CoA [mito]
1083. GSH@ext __> GSH@cyto : GSH [ext] => GSH [cyto]
1084. GSH@cyto <=> GSH@mito : GSH [cyto] <=> GSH [mito]
1085. L_Glutamate 5_semialdehyde <=> 1_Pyrroline_5_carboxylate : L_Glutamate 5_semialdehyde [mito] <=> 1_Pyrroline_5_carboxylate [mito]
1086. myristic_acid@ext + atp@cyto __> myristic_acid@cyto + adp@cyto : myristic_acid [ext] + ATP [cyto] => myristic_acid [cyto] + ADP [cyto]
1087. Succinyl_CoA + Acetoacetate __> Succinate + Acetoacetyl_CoA : Succinyl_CoA [mito] + Acetoacetate [mito] => Succinate [mito] + Acetoacetyl_CoA [mito]
1088. 7_Dehydrodesmosterol + NADPH __> Desmosterol + NADP+ : 7_Dehydrodesmosterol [micro] + NADPH [micro] => Desmosterol [micro] + NADP+ [micro]
1089. 7_Dehydrodesmosterol + NADPH __> Desmosterol + NADP+ : 7_Dehydrodesmosterol [peroxy] + NADPH [peroxy] => Desmosterol [peroxy] + NADP+ [peroxy]
1090. PC204_224 + Serine __> PS204_224 + Choline : PC204_224 [cyto] + Serine [cyto] => PS204_224 [cyto] + Choline [cyto]
1091. SAM + Glycine __> SAH + Sarcosine : SAM [cyto] + Glycine [cyto] => SAH [cyto] + Sarcosine [cyto]
1092. CMP@cyto <=> CMP@micro : CMP [cyto] <=> CMP [micro]
1093. D_3_Amino_isobutanoate@cyto __> D_3_Amino_isobutanoate@mito : D_3_Amino_isobutanoate [cyto] => D_3_Amino_isobutanoate [mito]
1094. ATP + Thiamin __> AMP + Thiamin_PP : ATP [cyto] + Thiamin [cyto] => AMP [cyto] + Thiamin_PP [cyto]
1095. UDP_glucose + Galactose_1P __> Glucose_1P + UDP_galactose : UDP_glucose [cyto] + Galactose_1P [cyto] => Glucose_1P [cyto] + UDP_galactose [cyto]
1096. CDP_diacylglycerol_pool __> CDP_DG180_181 : CDP_diacylglycerol_pool [lyso] => CDP_DG180_181 [lyso]
1097. Tetracosapentaenoic_acid@ext + atp@cyto __> Tetracosapentaenoic_acid@cyto + adp@cyto : Tetracosapentaenoic_acid [ext] + ATP [cyto] => Tetracosapentaenoic_acid [cyto] + ADP [cyto]
1098. Glutamine + Fructose_6P __> Glutamate + Glucosamine_6P : Glutamine [cyto] + Fructose_6P [cyto] => Glutamate [cyto] + Glucosamine_6P [cyto]
1099. PC182_203 + Serine __> PS182_203 + Choline : PC182_203 [cyto] + Serine [cyto] => PS182_203 [cyto] + Choline [cyto]
1100. TAG182_202_225 __> _4,7,10,13,16__docosapentaenoic_acid + DG182_202 : TAG182_202_225 [cyto] => _4,7,10,13,16__docosapentaenoic_acid [cyto] + DG182_202 [cyto]
1101. DG225_226_P __> DG225_226 : DG225_226_P [cyto] => DG225_226 [cyto]
1102. 2oxoadp@cyto + 2_og@mito <=> 2oxoadp@mito + 2_og@cyto : 2_Oxoadipate [cyto] + AKG [mito] <=> 2_Oxoadipate [mito] + AKG [cyto]
1103. CoA + NAD+ + 2_Oxobutyrate __> Propanoyl_CoA + NADH : CoA [mito] + NAD+ [mito] + 2_Oxobutyrate [mito] => Propanoyl_CoA [mito] + NADH [mito]
1104. Histamine + O2 __> Imidazole_4_acetaldehyde + H2O2 + NH3 : Histamine [cyto] + O2 [cyto] => Imidazole_4_acetaldehyde [cyto] + H2O2 [cyto] + NH3 [cyto]
1105. TAG203_204_204@lyso __> TAG203_204_204@endo : TAG203_204_204 [lyso] => TAG203_204_204 [micro]
1106. TAG203_204_204@cyto __> TAG203_204_204@golgi : TAG203_204_204 [cyto] => TAG203_204_204 [micro]
1107. Octanoyl_CoA@peroxy __> Octanoyl_CoA@cyto : Octanoyl_CoA [peroxy] => Octanoyl_CoA [cyto]
1108. Octanoyl_CoA@cyto __> Octanoyl_CoA@mito : Octanoyl_CoA [cyto] => Octanoyl_CoA [mito]
1109. _Hydroxymethylphenyl_succinyl_CoA + NAD+ <=> NADH + Benzoylsuccinyl_CoA : _Hydroxymethylphenyl_succinyl_CoA [peroxy] + NAD+ [peroxy] <=> NADH [peroxy] + Benzoylsuccinyl_CoA [peroxy]
1110. Eicosadienoic_acid@cyto <=> Eicosadienoic_acid@micro : Eicosadienoic_acid [cyto] <=> Eicosadienoic_acid [micro]
1111. ATP + GDP <=> ADP + GTP : ATP [cyto] + GDP [cyto] <=> ADP [cyto] + GTP [cyto]
1112. AKG + NADPH + Lysine __> Saccharopine + NADP+ : AKG [mito] + NADPH [mito] + Lysine [mito] => Saccharopine [mito] + NADP+ [mito]
1113. Deoxyadenosine __> Deoxyinosine + NH3 : Deoxyadenosine [cyto] => Deoxyinosine [cyto] + NH3 [cyto]
1114. _S__Dihydroorotate@cyto __> _S__Dihydroorotate@mito : _S__Dihydroorotate [cyto] => _S__Dihydroorotate [mito]
1115. TAG203_204_225@cyto __> TAG203_204_225@golgi : TAG203_204_225 [cyto] => TAG203_204_225 [micro]
1116. TAG203_204_225@lyso __> TAG203_204_225@endo : TAG203_204_225 [lyso] => TAG203_204_225 [micro]
1117. SM_pool __> SM_d181_180 : SM_pool [lyso] => SM_d181_180 [lyso]
1118. SAH __> Adenosine + Homocysteine : SAH [cyto] => Adenosine [cyto] + Homocysteine [cyto]
1119. UMP __> Uridine : UMP [cyto] => Uridine [cyto]
1120. UDP_glucose + Cerd181_160 __> UDP + GlcCerd181_160 : UDP_glucose [cyto] + Cerd181_160 [cyto] => UDP [cyto] + GlcCerd181_160 [cyto]
1121. Triacylglycerol_pool __> TAG182_203_225 : Triacylglycerol_pool [lyso] => TAG182_203_225 [lyso]
1122. Glycogenin + 8 UDP_glucose __> 8 UDP + Glycogenin_G8 : Glycogenin [cyto] + 8 UDP_glucose [cyto] => 8 UDP [cyto] + Glycogenin_G8 [cyto]
1123. Propanoate@ext <=> Propanoate@cyto : Propanoate [ext] <=> Propanoate [cyto]
1124. Propanoate@lyso __> Propanoate@cyto : Propanoate [lyso] => Propanoate [cyto]
1125. Arachidonyl_CoA@cyto __> Arachidonyl_CoA@mito : Arachidonyl_CoA [cyto] => Arachidonyl_CoA [mito]
1126. CDP_DG182_181 + sn_Glycerol_3P __> PGP182_181 + CMP : CDP_DG182_181 [mito] + sn_Glycerol_3P [mito] => PGP182_181 [mito] + CMP [mito]
1127. Acetyl_CoA + Glycine <=> CoA + 2_Amino_acetoacetate : Acetyl_CoA [mito] + Glycine [mito] <=> CoA [mito] + 2_Amino_acetoacetate [mito]
1128. Deoxyguanosine <=> Guanine + 2_Deoxy_D_ribose_1P : Deoxyguanosine [cyto] <=> Guanine [cyto] + 2_Deoxy_D_ribose_1P [cyto]
1129. 3_Hydroxy_L_kynurenine __> 3_Hydroxyanthranilate + Alanine : 3_Hydroxy_L_kynurenine [cyto] => 3_Hydroxyanthranilate [cyto] + Alanine [cyto]
1130. Pyruvate + CoA + NAD+ __> Acetyl_CoA + NADH : Pyruvate [mito] + CoA [mito] + NAD+ [mito] => Acetyl_CoA [mito] + NADH [mito]
1131. Guanosine <=> Guanine + Ribose_1P : Guanosine [cyto] <=> Guanine [cyto] + Ribose_1P [cyto]
1132. TAG182_203_204 __> Eicosatetraenoic_acid + DG182_203 : TAG182_203_204 [cyto] => Eicosatetraenoic_acid [cyto] + DG182_203 [cyto]
1133. _S__3_Hydroxybutyryl_CoA <=> Crotonyl_CoA : _S__3_Hydroxybutyryl_CoA [mito] <=> Crotonyl_CoA [mito]
1134. Hypoxanthine + O2 __> Xanthine + H2O2 : Hypoxanthine [cyto] + O2 [cyto] => Xanthine [cyto] + H2O2 [cyto]
1135. Palmitate@cyto <=> Palmitate@micro : Palmitate [cyto] <=> Palmitate [micro]
1136. Palmitate@lyso __> Palmitate@cyto : Palmitate [lyso] => Palmitate [cyto]
1137. L_Glutamate 5_semialdehyde + NAD+ __> Glutamate + NADH : L_Glutamate 5_semialdehyde [mito] + NAD+ [mito] => Glutamate [mito] + NADH [mito]
1138. Docosapentaenoyl_CoA + DG182_202 __> TAG182_202_225 + CoA : Docosapentaenoyl_CoA [cyto] + DG182_202 [cyto] => TAG182_202_225 [cyto] + CoA [cyto]
1139. decanoic_acid@lyso __> decanoic_acid@cyto : decanoic_acid [lyso] => decanoic_acid [cyto]
1140. ATP __> cAMP : ATP [cyto] => cAMP [cyto]
1141. dGMP@mito <=> dGMP@cyto : dGMP [mito] <=> dGMP [cyto]
1142. UDP_glucose + Cerd181_180 __> UDP + GlcCerd181_180 : UDP_glucose [cyto] + Cerd181_180 [cyto] => UDP [cyto] + GlcCerd181_180 [cyto]
1143. LPC182_00@cyto __> LPC182_00@golgi : LPC182_00 [cyto] => LPC182_00 [micro]
1144. LPC182_00@lyso __> LPC182_00@endo : LPC182_00 [lyso] => LPC182_00 [micro]
1145. Cholesterol_ester_acetate __> Cholesterol + Propanoate : Cholesterol_ester_acetate [lyso] => Cholesterol [lyso] + Propanoate [lyso]
1146. PG182_183 + CDP_DG182_182 __> CMP + CL182_182_182_183 : PG182_183 [mito] + CDP_DG182_182 [mito] => CMP [mito] + CL182_182_182_183 [mito]
1147. TAG160_161_182 __> Linoleate + DG160_161 : TAG160_161_182 [cyto] => Linoleate [cyto] + DG160_161 [cyto]
1148. Butyryl_CoA@cyto __> Butyryl_CoA@mito : Butyryl_CoA [cyto] => Butyryl_CoA [mito]
1149. trans_Octadec_2_enoyl_CoA@cyto __> trans_Octadec_2_enoyl_CoA@mito : trans_Octadec_2_enoyl_CoA [cyto] => trans_Octadec_2_enoyl_CoA [mito]
1150. 10_Formyl_THF + GAR __> THF + N_Formyl_GAR : 10_Formyl_THF [cyto] + GAR [cyto] => THF [cyto] + N_Formyl_GAR [cyto]
1151. Adenosine@ext __> Adenosine@cyto : Adenosine [ext] => Adenosine [cyto]
1152. Adenosine@cyto __> Adenosine@mito : Adenosine [cyto] => Adenosine [mito]
1153. _2E__Decenoyl_ACP + NADPH __> Decanoyl_ACP + NADP+ : _2E__Decenoyl_ACP [cyto] + NADPH [cyto] => Decanoyl_ACP [cyto] + NADP+ [cyto]
1154. AKG + 3_Hydroxy_L_kynurenine <=> 4__2_Amino_3_hydroxyphenyl__2,4_dioxobutanoate + Glutamate : AKG [cyto] + 3_Hydroxy_L_kynurenine [cyto] <=> 4__2_Amino_3_hydroxyphenyl__2,4_dioxobutanoate [cyto] + Glutamate [cyto]
1155. Docosapentaenoyl_CoA + DG160_161 __> TAG160_161_225 + CoA : Docosapentaenoyl_CoA [cyto] + DG160_161 [cyto] => TAG160_161_225 [cyto] + CoA [cyto]
1156. TAG182_202_224@lyso __> TAG182_202_224@endo : TAG182_202_224 [lyso] => TAG182_202_224 [micro]
1157. TAG182_202_224@cyto __> TAG182_202_224@golgi : TAG182_202_224 [cyto] => TAG182_202_224 [micro]
1158. Pyridoxine + O2 __> Pyridoxal + H2O2 : Pyridoxine [cyto] + O2 [cyto] => Pyridoxal [cyto] + H2O2 [cyto]

This is Karlstaedt2012 - CardioNet, A Human Metabolic Network (BioModels MODEL1212040000).

Organism: Homo sapiens
Publication: PMID 22929619

Karlstaedt2012 - CardioNet, A Human Metabolic Network
CardioNet is a functionally validated metabolic network of the human cardiomyocyte that enables theorectical studies of cellular metabolic processes.
This model is described in the article:
CardioNet: A human metabolic network suited for the study of cardiomyocyte metabolism.
Karlstaedt A, Fliegner D, Kararigas G, Ruderisch HS, Regitz-Zagrosek V, Holzhütter HG.
BMC Syst Biol. 2012 Aug 29;6(1):114.
Abstract:
BACKGROUND: Availability of oxygen and nutrients in the coronary circulation is a crucial determinant of cardiac performance. Nutrient composition of coronary blood may significantly vary in specific physiological and pathological conditions, for example, administration of special diets, long-term starvation, physical exercise or diabetes. Quantitative analysis of cardiac metabolism from a systems biology perspective may help to a better understanding of the relationship between nutrient supply and efficiency of metabolic processes required for an adequate cardiac output. RESULTS:
Here we present CardioNet, the first large-scale reconstruction of the metabolic network of the human cardiomyocyte comprising 1793 metabolic reactions, including 560 transport processes in six compartments. We use flux-balance analysis to demonstrate the capability of the network to accomplish a set of 368 metabolic functions required for maintaining the structural and functional integrity of the cell. Taking the maintenance of ATP, biosynthesis of ceramide, cardiolipin and further important phospholipids as examples, we analyse how a changed supply of glucose, lactate, fatty acids and ketone bodies may influence the efficiency of these essential processes. CONCLUSIONS:
CardioNet is a functionally validated metabolic network of the human cardiomyocyte that enables theorectical studies of cellular metabolic processes crucial for the accomplishment of an adequate cardiac output. (part 7 of 10)